iS_1188: purine metabolism
Organism: Shigella flexneri 2a str. 2457T
1 reaction and 1 gene.

- ATP + DAMP ⇌ ADP + DADP in the cytosol. Deoxyadenylate kinase (EC 2.7.4.11, 2.7.4.13, 2.7.4.3), encoded by adk.